EC 3.4.22.61: caspase-8 (BRENDA) (part 9 of 9)
Reaction: strict requirement for Asp at position P1 and has a preferred cleavage sequence of (Leu/Asp/Val)-Glu-Thr-Asp-/-(Gly/Ser/Ala)

pH optimum:
- 6.5-7.5 (reaction with acetyl-DEVD-7-amido-4-methylcoumari); Homo sapiens [Garcia-Calvo 1999]
- 7.2 (assay at); Homo sapiens [Wang 2010]
- 7.4 (assay at); Homo sapiens, Mus musculus [Abe 2009, Cheah 2009, French 2009, Jin 2009, Pop 2011, Wu 2011]
- 7.5 (assay at); Homo sapiens [Ideo 2009]
- 8 (assay at); Homo sapiens [Choi 2009]

Temperature optimum:
- 22 °C (assay at room temperature); Homo sapiens [Chen 2009a]
- 25 °C (assay at); Mus musculus, Homo sapiens [Pop 2011, Wang 2010]
- 37 assay at; Mus musculus [Cardenas 2009]
- 37 °C (assay at); Homo sapiens, Mus musculus [Abe 2009, Cheah 2009, Ideo 2009, Choi 2009, Chen 2009c, Jin 2009, Albrecht 2009, Alam 2009, Wu 2011]
- 42 °C; Homo sapiens [Bidle 2010]

pI:
- 5.5 (calculated from amino acid sequence); Mytilus galloprovincialis, Mytilus coruscus [Zhang 2014]
- 5.9 (calculated from sequence); Megalobrama amblycephala [Sun 2015]

Stability:
- caspase-8 polyubiquitination by the E3 ligase cullin-3 and its subsequent p62-dependent aggregation stabilises active caspase-8 [Kantari 2011]
- Homo sapiens [Kantari 2011]

Crystal structure:
- caspase-8 in complex with beta-strand urazole ring-containing irreversible peptidomimetic inhibitor compounds 4 and 9, vapour diffusion, at 4°C, mixing of 0.002 ml inhibitor solution, containing 100 mM inhibitor, with 0.1 ml protein solution containing 8.4 mg/ml caspase-8, 20 mM Tris, 100 mM DTT, pH 8.0, incubation for 60 min, mixing of 0.0025 ml of protein complex solution with 0.0025 ml of reservoir solution containing 1.0-1.1 M citrate, 0.1 M HEPES or PIPES, pH 6.5, 4°C, X-ray diffraction structure determination and analysis at 1.8 A resolution, molecular replacement; Homo sapiens [Wang 2010]
- crystal structure of a complex of the activated caspase-8 proteolytic domain with the irreversible peptidic inhibitor benzyloxycarbonyl-EVD-dichloromethylketone, vapour diffusion method; Homo sapiens [Blanchard 1999]
- crystallization of caspase-8 in complex with p35 protein from baculovirus, at 20°C by hanging-drop vapour diffusion; Homo sapiens [Xu 2001]
- crystallization of the enzyme covalently modified with acetyl-IETD-aldehyde, hanging- and sitting-drop vapor diffusion; Homo sapiens [Watt 1999]
- structure of caspase-8 tandem death effector domains (DEDs), reveals domain-swapped dimerization. DEDs exist as dimers in solution. The FL motif on DED2 is critical for caspase-8 dimerization via domain swapping; Homo sapiens [Park 2019]
- structure of the N-terminal tandem death effector domains, DEDs and comparison with caspase 8 of Molluscum contagiosum virus subtype 1; Homo sapiens [Shen 2015]

Cloning:
- CASP8, expression analysis in melanoma cells; Homo sapiens [Chen 2009c]
- determination of hypermethylation of CASP8 promoter in stem-cell-like glioma cells, whereas non-stem-cell-like glioma cells exhibit a non-methylated CASP8 promoter, expression analysis, overview; Homo sapiens [Capper 2009]
- expressed in CV-1 cells; Mus musculus [Gonzalvez 2010]
- expressed in HeLa cells; Homo sapiens [Beaudouin 2013]
- expressed in Neuro-2A and HeLa cells; Homo sapiens [Banerjee 2010]
- expression analysis of caspase-8 in absence and presence of poly(ADP-ribose) polymerase 1, PARP-1, expression, the caspase-8 expression is not influenced; Homo sapiens [Garcia 2009]
- expression analysis of caspase-8 in B-cell chronic lymphocytic leukemia compared to healthy B-cells, overview; Homo sapiens [Carlucci 2009]
- expression in COS-7 cells; Homo sapiens [Himeji 2002]
- expression in Escherichia coli; Homo sapiens, Cricetulus griseus [Watt 1999, Boatright 2004, Fischer 2006, Yun 2007, Shen 2015]
- expression in HEK293T cells; Homo sapiens [Bidere 2006]
- expression in Saccharomyces cerevisiae; Cricetulus griseus [Zhu 2005]
- expression of FK506-binding protein-caspase-8 fusion protein mutants in Escherichia coli BL21(DE3) as N-terminal His-tagged constructs using pET28b. Co-expression of caspase-8 and FLIPL in HeLa cells, the active-site cleft is restricted in caspase-8-FLIPL heterodimers; Mus musculus [Pop 2011]
- gene CASP8, expression analysis, analysis of promoter methylation status, hypermethylation of the CASP8 promoter in stem-cell-like glioma cells; Homo sapiens [Capper 2009]
- gene CASP8, located at chromosome 2q33-q34, DNA and amino acid sequence determination and analysis, quantitative expression analysis in neuroblastoma cells by RT-PCR, determination of methylation status of a CpG island located between exons 2 and 3 of caspase 8 in neuroblastomas, methylation inactivates the geneoverview; Homo sapiens [Kamimatsuse 2009]
- overexpression of zebrafish Casp8 in HeLa cells; Danio rerio [Sakata 2007]
- proMch5 lacking the two N-terminal FADD-like domains are subcloned in the bacterial expression vector pET21b in frame with an N-terminal T7 tag and a C-terminal His6tag. Bacterial expression generates a mature enzyme composed of two subunits, which are derived from the precursor by processing at Asp227, Asp233, Asp391 and Asp401; Homo sapiens [Srinivasula 1996]
- transient coexpression of caspase wild-type parkin in HEK-293 cells identifies caspase-1, caspase-3 and caspase-8 as efficient inducers of parkin cleavage; Homo sapiens [Kahns 2003]

Purification:
- recombinant N-terminal His8-tagged FK506-binding protein-caspase-8 fusion protein mutants from Escherichia coli BL21(DE3) by nickel affinity and anion exchange chromatography; Mus musculus [Pop 2011]
- to near homogeneity; Homo sapiens [Fischer 2006]
- upon refolding and purification, mature caspase-8 yields the sequences S18PRE-VETD181 and L192SSP-FPSD286, for subunits A and B, respectively, the purified enzyme shows 85% of maximum activity; Homo sapiens [Wang 2010]

Renaturation:
- upon refolding and purification, mature caspase-8 yields the sequences S18PRE-VETD181 and L192SSP-FPSD286, for subunits A and B, respectively, the purified enzyme shows 85% of maximum activity; Homo sapiens [Wang 2010]

Application:
- drug development (caspase-8 ia a target for structure-based drug design approach); Homo sapiens [Wang 2010]
- drug development (gastric cancer might be a good target of TRAIL therapy because the majority of tumor cells have intact caspase-8 expression. The anticancer efficacy may be predicted by the degree of caspase-8 activation after TRAIL treatment); Homo sapiens [Kanehara 2005]
- medicine (CASP8 is a candidate gene for multiple sclerosis risk. CASP8 polymorphisms are associated with increased risk for disease susceptibility in primary progressive multiple sclerosis patients and act as genetic modifiers of the progression of multiple sclerosis in patients with this clinical form); Homo sapiens [Camina-Tato 2010]
- medicine (HER-2 cleavage contributes to the TNF-alpha-induced apoptosis pathway); Homo sapiens [Benoit 2004]
- medicine (aberrant methylation of caspase 8 apoptotic signaling gene results in acquired resistance to therapy in cervical cancer); Homo sapiens [Chaopatchayakul 2010]
- medicine (caspase-8 activation mediates p53-independent apoptosis of glioma cells); Homo sapiens [Afshar 2006]
- medicine (caspase-8 activity prevents type 2 cytokinine responses and is required for protective T cell-mediated immunity against Trypanosoma cruzi infection); Mus musculus [Silva 2005]
- medicine (caspase-8 is potentially metastasis promoting in other tumor types than neuroblastoma because it stimulates cell migration); Mus musculus [Helfer 2006]
- medicine (caspase-8 is required for T cell activation); Mus musculus [Dohrman 2005]
- medicine (caspase-8 may be a potentially useful target for a new class of antiinflammatory and immunosuppressive therapeutics); Homo sapiens [Chun 2002]
- medicine (caspase-8 mediates NF-kappa-B-dependent inflammatory responses in antiviral signaling); Homo sapiens [Takahashi 2006]
- medicine (caspase-8 plays an important role in Pseudomonas aeruginosa Exotoxin A-induced mast cell apoptosis); Homo sapiens [Jenkins 2004]
- medicine (caspase-8 protein expression fails to independently predict survival in parotid cancer patients); Homo sapiens [Giotakis 2010]
- medicine (caspase-8 regulates innate immunity conferred by B cells); Mus musculus [Beisner 2005]
- medicine (clinical therapies involving caspase inhibitors may arrest apoptosis, but also have the effect of promoting autophagic cell death); Mus musculus [Yu 2004]
- medicine (compound 6'-benzyloxy-4-bromo-2'-hydroxychalcone displays potent cytotoxic properties against human leukaemia cells U-937, HL-60, K-562, NALM-6 and MOLT-3. Application results in significant activation of caspase-8 after 24 h of treatment); Homo sapiens [Saavedra 2019]
- medicine (infection by Trypanosoma cruzi induces caspase-8 activity and caspase-8 inhibition increases trophoblast cells infection while decreases parasite-induced cellular differentiation and apoptotic cell death, but not cellular proliferation); Homo sapiens [Carrillo 2016]
- medicine (levels of caspase-8 and caspase-9 in sperm and plasma are significantly negatively correlated with sperm concentration, motility and A % (motility grade A). The level of caspase-8 in plasma is significantly negatively correlated with sperm concentration. Compared with the healthy fertile controls, only the oligoasxadthenoteratozoospermia group exhibited significantly increased level of caspase-8 in sperm); Homo sapiens [Wei 2015]

Names used:
- caspases form a family of cysteine proteases; Mus musculus [Calafat 2009]
- the enzyme belongs to the family of cysteine proteases known as caspases; Homo sapiens [Heo 2009]
- Casp8; Homo sapiens, Mus musculus [Qi 2007, Chen 2009c, Ho 2009, Chang 2010a, Camina-Tato 2010, Chae 2010, Akagi 2011, Beaudouin 2013, Cuda 2014]
- caspase 8; Homo sapiens, Mus musculus, Rattus norvegicus [Carlucci 2009, French 2009, Albrecht 2009, Hu 2009, Heo 2009, Chaopatchayakul 2010, Chang 2010a, Assayag 2010, Boehme 2010, Bidle 2010, Bai 2010a, Gallego 2011, Chae 2010, Barca 2010, Cho 2010, Fang 2010, Bertollo 2010, Pop 2011, Wu 2011, Guicciardi 2011, O'Donnell 2011, Oberst 2011]
- caspase-8; Homo sapiens, Mus musculus, Rattus norvegicus, Cricetulus griseus [Boatright 2004, Benoit 2004, Afshar 2006, Helfer 2006, Bidere 2006, Zhu 2006, Su 2006, Jenkins 2004, Liedtke 2006, Dohrman 2005, Silva 2005, Beisner 2005, Takahashi 2006, Zhu 2005, Fischer 2006, Kanehara 2005, Yu 2004, Papandile 2004]
- cysteine aspartic acid protease 8; Homo sapiens [Albrecht 2009]
- cysteine aspartic acid-specific protease; Mus musculus, Homo sapiens [Jin 2009]
- cysteine protease caspase-8; Homo sapiens [Kadohara 2009]
- FLICE; Homo sapiens [Ceron 2010, Danelishvili 2010]

Organism:
- Balb/c mice [Cardenas 2009]
- Chinchilla lanigera [Ding 2010]

pH Optimum:
- 7.4 assay at; Mus musculus [Cardenas 2009]

References:
[Garcia-Calvo 1999] Garcia-Calvo, M.; Peterson, E.P.; Rasper, D.M.; Vaillancourt, J.P.; Zamboni, R.; Nicholson, D.W.; Thornberry, N.A. Purification and catalytic properties of human caspase family members (1999), Cell Death Differ., 6, 362-369.
[Himeji 2002] Himeji, D.; Horiuchi, T.; Tsukamoto, H.; Hayashi, K.; Watanabe, T.; Harada, M. Characterization of caspase-8L: a novel isoform of caspase-8 that behaves as an inhibitor of the caspase cascade (2002), Blood, 99, 4070-4078.
[Blanchard 1999] Blanchard, H.; Kodandapani, L.; Mittl, P.R.E.; Di Marco, S.; Krebs, J.F.; Wu, J.C.; Tomaselli, K.J.; Gruetter, M.G. The three-dimensional structure of caspase-8: an initiator enzyme in apoptosis (1999), Structure, 7, 1125-1133.
[Watt 1999] Watt, W.; Koeplinger, K.A.; Mildner, A.M.; Heinrikson, R.L.; Tomasselli, A.G.; Watenpaugh, K.D. The atomic-resolution structure of human caspase-8, a key activator of apoptosis (1999), Structure Fold. Des., 7, 1135-1143.
[Xu 2001] Xu, G.; Cirilli, M.; Huang, Y.; Rich, R.L.; Myszka, D.G.; Wu, H. Covalent inhibition revealed by the crystal structure of the caspase-8/p35 complex (2001), Nature, 410, 494-497.
[Srinivasula 1996] Srinivasula, S.M.; Ahmad, M.; Fernandes-Almeri, T.; Liwack, G.; Alnemri, E.S. Molecular ordering of the Fas-apoptotic pathway: the fas/APO-1 protease Mch5 is a CrmA-inhibitable protease that activates multiple Ced-3/ICE-like cysteien proteases (1996), Proc. Natl. Acad. Sci. USA, 93, 14486-14491.
[Kahns 2003] Kahns, S.; Kalai, M.; Jakobsen, L.D.; Clark, B.F.; Vandenabeele, P.; Jensen, P.H. Caspase-1 and caspase-8 cleave and inactivate cellular parkin (2003), J. Biol. Chem., 278, 23376-23380.
[Chun 2002] Chun, H.J.; Zheng, L.; Ahman, M.; Wang, J.; Speirs, C.K.; Siegel, R.M.; Dale, J.K.; Puck, J.; Davis, J.; Hall, C.G.; Skoda-Smith, S.; Atkinson, T.P.; Straus, S.E.; Lenardo, M.J. Pleiotrophic defects in lamphocyte activation caused by caspase-8 mutations lead to human immunodeficiency (2002), Nature, 419, 395-399.
[Boatright 2004] Boatright, K.M.; Deis, C.; Denault, J.B.; Sutherlin, D.P.; Salvesen, G.S. Activiation of caspases-8 and -10 by FLIP L (2004), Biochem. J., 382, 651-657.
[Benoit 2004] Benoit, V.; Chariot, A.; Delacroix, L.; Deregowski, V.; Jacobs, N.; Merville, M.P.; Bours, V. Caspase-8-dependent HER-2 cleavage in response to tumor necrosis factor alpha stimulation is counteracted by nuclear factor kappaB through c-FLIP-L expression (2004), Cancer Res., 64, 2684-2691.
[Afshar 2006] Afshar, G.; Jelluma, N.; Yang, X.; Basila, D.; Arvold, N.D.; Karlsson, A.; Yount, G.L.; Dansen, T.B.; Koller, E.; Haas-Kogan, D.A. Radiation-induced caspase-8 mediates p53-independent apoptosis in glioma cells (2006), Cancer Res., 66, 4223-4232.
[Helfer 2006] Helfer, B.; Boswell, B.C.; Finlay, D.; Cipres, A.; Vuori, K.; Bong Kang, T.; Wallach, D.; Dorfleutner, A.; Lahti, J.M.; Flynn, D.C.; Frisch, S.M. Caspase-8 promotes cell motility and calpain activity under nonapoptotic conditions (2006), Cancer Res., 66, 4273-4278.
[Bidere 2006] Bidere, N.; Snow, A.L.; Sakai, K.; Zheng, L.; Lenardo, M.J. Caspase-8 Regulation by Direct Interaction with TRAF6 in T Cell Receptor-Induced NF-kappaB Activation (2006), Curr. Biol., 16, 1666-1671.
[Zhu 2006] Zhu, J.; Liu, M.; Kennedy, R.H.; Liu, S.J. TNF-alpha-induced impairment of mitochondrial integrity and apoptosis mediated by caspase-8 in adult ventricular myocytes (2006), Cytokine, 34, 96-105.
[Su 2006] Su, C.L.; Huang, L.L.; Huang, L.M.; Lee, J.C.; Lin, C.N.; Won, S.J. Caspase-8 acts as a key upstream executor of mitochondria during justicidin A-induced apoptosis in human hepatoma cells (2006), FEBS Lett., 580, 3185-3191.
[Jenkins 2004] Jenkins, C.E.; Swiatoniowski, A.; Issekutz, A.C.; Lin, T.J. Pseudomonas aeruginosa exotoxin A induces human mast cell apoptosis by a caspase-8 and -3-dependent mechanism (2004), J. Biol. Chem., 279, 37201-37207.
[Liedtke 2006] Liedtke, C.; Groeger, N.; Manns, M.P.; Trautwein, C. Interferon-alpha enhances TRAIL-mediated apoptosis by up-regulating caspase-8 transcription in human hepatoma cells (2006), J. Hepatol., 44, 342-349.
[Dohrman 2005] Dohrman, A.; Kataoka, T.; Cuenin, S.; Russell, J.Q.; Tschopp, J.; Budd, R.C. Cellular FLIP (long form) regulates CD8+ T cell activation through caspase-8-dependent NF-kappa B activation (2005), J. Immunol., 174, 5270-5278.
[Silva 2005] Silva, E.M.; Guillermo, L.V.; Ribeiro-Gomes, F.L.; De Meis, J.; Pereira, R.M.; Wu, Z.; Calegari-Silva, T.C.; Seabra, S.H.; Lopes, U.G.; Siegel, R.M.; Dosreis, G.A.; Lopes, M.F. Caspase-8 activity prevents type 2 cytokine responses and is required for protective T cell-mediated immunity against Trypanosoma cruzi infection (2005), J. Immunol., 174, 6314-6321.
[Beisner 2005] Beisner, D.R.; Chen, I.L.; Kolla, R.V.; Hoffmann, A.; Hedrick, S.M. Cutting edge: innate immunity conferred by B cells is regulated by caspase-8 (2005), J. Immunol., 175, 3469-3473.
[Takahashi 2006] Takahashi, K.; Kawai, T.; Kumar, H.; Sato, S.; Yonehara, S.; Akira, S. Roles of caspase-8 and caspase-10 in innate immune responses to double-stranded RNA (2006), J. Immunol., 176, 4520-4524.
[Zhu 2005] Zhu, J.; Xiong, L.; Yu, B.; Wu, J. Apoptosis induced by a new member of saponin family is mediated through caspase-8-dependent cleavage of Bcl-2 (2005), Mol. Pharmacol., 68, 1831-1838.
[Fischer 2006] Fischer, U.; Stroh, C.; Schulze-Osthoff, K. Unique and overlapping substrate specificities of caspase-8 and caspase-10 (2006), Oncogene, 25, 152-159.
[Kanehara 2005] Kanehara, I.; Nakata, B.; Hirakawa, K. Caspase-8 is scarcely silenced and its activity is well correlated with the anticancer effect of tumor necrosis factor-related apoptosis-inducing ligand in gastric cancer cells (2005), Oncol. Rep., 14, 1249-1253.
[Yu 2004] Yu, L.; Alva, A.; Su, H.; Dutt, P.; Freundt, E.; Welsh, S.; Baehrecke, E.H.; Lenardo, M.J. Regulation of an ATG7-beclin 1 program of autophagic cell death by caspase-8 (2004), Science, 304, 1500-1502.
[Papandile 2004] Papandile, A.; Tyas, D.; OMalley, D.M.; Warner, C.M. Analysis of caspase-3, caspase-8 and caspase-9 enzymatic activities in mouse oocytes and zygotes (2004), Zygote, 12, 57-64.
[Qi 2007] Qi, W.; Wu, H.; Yang, L.; Boyd, D.D.; Wang, Z. A novel function of caspase-8 in the regulation of androgen-receptor-driven gene expression (2007), EMBO J., 26, 65-75.
[Sakata 2007] Sakata, S.; Yan, Y.; Satou, Y.; Momoi, A.; Ngo-Hazelett, P.; Nozaki, M.; Furutani-Seiki, M.; Postlethwait, J.H.; Yonehara, S.; Sakamaki, K. Conserved function of caspase-8 in apoptosis during bony fish evolution (2007), Gene, 396, 134-148.
[Yun 2007] Yun, C.Y.; Liu, S.; Lim, S.F.; Wang, T.; Chung, B.Y.; Jiat Teo, J.; Chuan, K.H.; Soon, A.S.; Goh, K.S.; Song, Z. Specific inhibition of caspase-8 and -9 in CHO cells enhances cell viability in batch and fed-batch cultures (2007), Metab. Eng., 9, 406-418.
[Capper 2009] Capper, D.; Gaiser, T.; Hartmann, C.; Habel, A.; Mueller, W.; Herold-Mende, C.; von Deimling, A.; Siegelin, M.D. Stem-cell-like glioma cells are resistant to TRAIL/Apo2L and exhibit down-regulation of caspase-8 by promoter methylation (2009), Acta Neuropathol., 117, 445-456.
[Abe 2009] Abe, A.; Yamada, H. Harmol induces apoptosis by caspase-8 activation independently on Fas/Fas ligand interaction in human lung carcinoma H596 cells (2009), Anticancer Drugs, 20, 373-381.
[Cheah 2009] Cheah, Y.H.; Nordin, F.J.; Tee, T.T.; Azimahtol, H.L.; Abdullah, N.R.; Ismail, Z. Antiproliferative property and apoptotic effect of xanthorrhizol on MDA-MB-231 breast cancer cells (2009), Anticancer Res., 28, 3677-3689.
[Ideo 2009] Ideo, A.; Hashimoto, K.; Shimada, J.; Kawase, M.; Sakagami, H. Type of cell death induced by alpha-trifluoromethyl acyloins in oral squamous cell carcinoma (2009), Anticancer Res., 29, 175-181.
[Calafat 2009] Calafat, M.; Larocca, L.; Roca, V.; Hauk, V.; Pregi, N.; Nesse, A.; Perez Leiros, C. Vasoactive intestinal peptide inhibits tumor necrosis factor-alpha-induced apoptotic events in acinar cells from non-obese diabetic mice submandibular glands (2009), Arthritis Res. Ther., 11, R53.
[Chen 2009a] Chen, X.Y.; Yang, H.X.; Qu, S.F.; Liu, J.; Lv, P.; Xu, J.P.; Xu, K.S. Involvement of p38 and c-Jun N-terminal protein kinase in cardiotoxin III-induced apoptosis of K562 cells (2009), Biol. Pharm. Bull., 32, 583-588.
[Carlucci 2009] Carlucci, F.; Marinello, E.; Tommassini, V.; Pisano, B.; Rosi, F.; Tabucchi, A. A 57-gene expression signature in B-cell chronic lymphocytic leukemia (2009), Biomed. Pharmacother., 63, 663-671.
[Choi 2009] Choi, E.J.; Ahn, W.S.; Bae, S.M. Equol induces apoptosis through cytochrome c-mediated caspases cascade in human breast cancer MDA-MB-453 cells (2009), Chem. Biol. Interact., 177, 7-11.
[French 2009] French, C.J.; Spees, J.L.; Zaman, A.K.; Taatjes, D.J.; Sobel, B.E. The magnitude and temporal dependence of apoptosis early after myocardial ischemia with or without reperfusion (2009), FASEB J., 23, 1177-1185.
[Chen 2009c] Chen, N.; Gong, J.; Chen, X.; Meng, W.; Huang, Y.; Zhao, F.; Wang, L.; Zhou, Q. Caspases and inhibitor of apoptosis proteins in cutaneous and mucosal melanoma: expression profile and clinicopathologic significance (2009), Hum. Pathol., 40, 950-956.
[Jin 2009] Jin, D.; Ojcius, D.M.; Sun, D.; Dong, H.; Luo, Y.; Mao, Y.; Yan, J. Leptospira interrogans induces apoptosis in macrophages via caspase-8- and caspase-3-dependent pathways (2009), Infect. Immun., 77, 799-809.
[Albrecht 2009] Albrecht, E.A.; Sarma, J.V.; Ward, P.A. Activation by C5a of endothelial cell caspase 8 and cFLIP (2009), Inflamm. Res., 58, 30-37.
[Cardenas 2009] Cardenas, M.G.; Zotta, E.; Marder, M.; Roguin, L.P. In vitro induction of apoptosis and in vivo effects of a flavone nitroderivative in murine mammary adenocarcinoma cells (2009), Int. J. Cancer, 125, 222-228.
[Hu 2009] Hu, G.; Barnes, B.J. IRF-5 is a mediator of the death receptor-induced apoptotic signaling pathway (2009), J. Biol. Chem., 284, 2767-2777.
[Kadohara 2009] Kadohara, K.; Nagumo, M.; Asami, S.; Tsukumo, Y.; Sugimoto, H.; Igarashi, M.; Nagai, K.; Kataoka, T. Caspase-8 mediates mitochondrial release of pro-apoptotic proteins in a manner independent of its proteolytic activity in apoptosis induced by the protein synthesis inhibitor acetoxycycloheximide in human leukemia Jurkat cells (2009), J. Biol. Chem., 284, 5478-5487.
[Alam 2009] Alam, M.M.; Mohammad, A.A.; Shuaib, U.; Wang, C.; Ghani, U.; Schwindt, B.; Todd, K.G.; Shuaib, A. Homocysteine reduces endothelial progenitor cells in stroke patients through apoptosis (2009), J. Cereb. Blood Flow Metab., 29, 157-165.
[Ho 2009] Ho, C.C.; Rideout, H.J.; Ribe, E.; Troy, C.M.; Dauer, W.T. The Parkinson disease protein leucine-rich repeat kinase 2 transduces death signals via Fas-associated protein with death domain and caspase-8 in a cellular model of neurodegeneration (2009), J. Neurosci., 29, 1011-1016.
[Heo 2009] Heo, S.K.; Yun, H.J.; Park, W.H.; Park, S.D. Rhein inhibits TNF-alpha-induced human aortic smooth muscle cell proliferation via mitochondrial-dependent apoptosis (2009), J. Vasc. Res., 46, 375-386.
[Kamimatsuse 2009] Kamimatsuse, A.; Matsuura, K.; Moriya, S.; Fukuba, I.; Yamaoka, H.; Fukuda, E.; Kamei, N.; Hiyama, K.; Sueda, T.; Hiyama, E. Detection of CpG island hypermethylation of caspase-8 in neuroblastoma using an oligonucleotide array (2009), Pediatr. Blood Cancer, 52, 777-783.
[Garcia 2009] Garcia, S.; Mera, A.; Gomez-Reino, J.J.; Conde, C. Poly(ADP-ribose) polymerase suppression protects rheumatoid synovial fibroblasts from Fas-induced apoptosis (2009), Rheumatology, 48, 483-489.
[Chaopatchayakul 2010] Chaopatchayakul, P.; Jearanaikoon, P.; Yuenyao, P.; Limpaiboon, T. Aberrant DNA methylation of apoptotic signaling genes in patients responsive and nonresponsive to therapy for cervical carcinoma (2010), Am. J. Obstet. Gynecol., 202, 281e1-281e9.
[Chang 2010a] Chang, K.C.; Lo, C.W.; Fan, T.C.; Chang, M.D.; Shu, C.W.; Chang, C.H.; Chung, C.T.; Fang, S.L.; Chao, C.C.; Tsai, J.J.; Lai, Y.K. TNF-alpha mediates eosinophil cationic protein-induced apoptosis in BEAS-2B cells (2010), BMC Cell Biol., 11, 6-6.
[Assayag 2010] Assayag, M.; Gerstenblith, G.; Stern, M.D.; Horowitz, M. Long- but not short-term heat acclimation produces an apoptosis-resistant cardiac phenotype: a lesson from heat stress and ischemic/reperfusion insults (2010), Cell Stress Chaperones, 15, 651-664.
[Boehme 2010] Boehme, L.; Albrecht, M.; Riede, O.; Rudel, T. Chlamydia trachomatis-infected host cells resist dsRNA-induced apoptosis (2010), Cell. Microbiol., 12, 1340-1351.
[Bidle 2010] Bidle, K.A.; Haramaty, L.; Baggett, N.; Nannen, J.; Bidle, K.D. Tantalizing evidence for caspase-like protein expression and activity in the cellular stress response of Archaea (2010), Environ. Microbiol., 12, 1161-1172.
[Bai 2010a] Bai, J.; Meng, Z. Expression of caspase and apoptotic signal pathway induced by sulfur dioxide (2010), Environ. Mol. Mutagen., 51, 112-122.
[Ding 2010] Ding, D.; Jiang, H.; Salvi, R.J. Mechanisms of rapid sensory hair-cell death following co-administration of gentamicin and ethacrynic acid (2010), Hear. Res., 259, 16-23.
[Gallego 2011] Gallego, B.; Kaluderovic, M.R.; Kommera, H.; Paschke, R.; Hey-Hawkins, E.; Remmerbach, T.W.; Kaluderovic, G.N.; Gomez-Ruiz, S. Cytotoxicity, apoptosis and study of the DNA-binding properties of bi- and tetranuclear gallium(III) complexes with heterocyclic thiolato ligands (2011), Invest. New Drugs, 29, 932-944.
[Camina-Tato 2010] Camina-Tato, M.; Fernandez, M.; Morcillo-Suarez, C.; Navarro, A.; Julia, E.; Edo, M.C.; Montalban, X.; Comabella, M. Genetic association of CASP8 polymorphisms with primary progressive multiple sclerosis (2010), J. Neuroimmunol., 222, 70-75.
[Chae 2010] Chae, S.S.; Yoo, C.B.; Jo, C.; Yun, S.M.; Jo, S.A.; Koh, Y.H. Caspases-2 and -8 are involved in the presenilin1/gamma-secretase-dependent cleavage of amyloid precursor protein after the induction of apoptosis (2010), J. Neurosci. Res., 88, 1926-1933.
[Barca 2010] Barca, O.; Carneiro, C.; Costoya, J.A.; Senaris, R.M.; Arce, V.M. Resistance of neonatal primary astrocytes against Fas-induced apoptosis depends on silencing of caspase 8 (2010), Neurosci. Lett., 479, 206-210.
[Banerjee 2010] Banerjee, M.; Datta, M.; Majumder, P.; Mukhopadhyay, D.; Bhattacharyya, N.P. Transcription regulation of caspase-1 by R393 of HIPPI and its molecular partner HIP-1 (2010), Nucleic Acids Res., 38, 878-892.
[Giotakis 2010] Giotakis, J.; Gomatos, I.P.; Alevizos, L.; Georgiou, A.N.; Leandros, E.; Konstadoulakis, M.M.; Manolopoulos, L. Bax, cytochrome c, and caspase-8 staining in parotid cancer patients: markers of susceptibility in radiotherapy? (2010), Otolaryngol. Head Neck Surg., 142, 605-611.
[Cho 2010] Cho, S.; Lee, J.H.; Cho, S.B.; Yoon, K.W.; Park, S.Y.; Lee, W.S.; Park, C.H.; Joo, Y.E.; Kim, H.S.; Choi, S.K.; Rew, J.S. Epigenetic methylation and expression of caspase 8 and survivin in hepatocellular carcinoma (2010), Pathol. Int., 60, 203-211.
[Ceron 2010] Ceron, J.M.; Contreras-Moreno, J.; Puertollano, E.; Cienfuegos, G.A.; Puertollano, M.A.; de Pablo, M.A. The antimicrobial peptide cecropin A induces caspase-independent cell death in human promyelocytic leukemia cells (2010), Peptides, 31, 1494-1503.
[Danelishvili 2010] Danelishvili, L.; Yamazaki, Y.; Selker, J.; Bermudez, L.E. Secreted Mycobacterium tuberculosis Rv3654c and Rv3655c proteins participate in the suppression of macrophage apoptosis (2010), PLoS ONE, 5, e10474.
[Gonzalvez 2010] Gonzalvez, F.; Pariselli, F.; Jalmar, O.; Dupaigne, P.; Sureau, F.; Dellinger, M.; Hendrickson, E.A.; Bernard, S.; Petit, P.X. Mechanistic issues of the interaction of the hairpin-forming domain of tBid with mitochondrial cardiolipin (2010), PLoS ONE, 5, e9342.
[Fang 2010] Fang, X.; Feng, Y.; Wang, J.; Dai, J. Perfluorononanoic acid-induced apoptosis in rat spleen involves oxidative stress and the activation of caspase-independent death pathway (2010), Toxicology, 267, 54-59.
[Bertollo 2010] Bertollo, C.M.; Correa, C.R.; Gomes, D.A.; Souza-Fagundes, E.M.; Goes, A.M. Effect of radiation treatment on newly established human breast cancer cell lines MACL-1 and MGSO-3 (2010), Tumour Biol., 31, 189-197.
[Pop 2011] Pop, C.; Oberst, A.; Drag, M.; Van Raam, B.J.; Riedl, S.J.; Green, D.R.; Salvesen, G.S. FLIP(L) induces caspase 8 activity in the absence of interdomain caspase 8 cleavage and alters substrate specificity (2011), Biochem. J., 433, 447-457.
[Wang 2010] Wang, Z.; Watt, W.; Brooks, N.A.; Harris, M.S.; Urban, J.; Boatman, D.; McMillan, M.; Kahn, M.; Heinrikson, R.L.; Finzel, B.C.; Wittwer, A.J.; Blinn, J.; Kamtekar, S.; Tomasselli, A.G. Kinetic and structural characterization of caspase-3 and caspase-8 inhibition by a novel class of irreversible inhibitors (2010), Biochim. Biophys. Acta, 1804, 1817-1831.
[Kantari 2011] Kantari, C.; Walczak, H. Caspase-8 and Bid: caught in the act between death receptors and mitochondria (2011), Biochim. Biophys. Acta, 1813, 558-563.
[Wu 2011] Wu, Y.; Wang, D.; Wang, X.; Wang, Y.; Ren, F.; Chang, D.; Chang, Z.; Jia, B. Caspase 3 is activated through caspase 8 instead of caspase 9 during H2O2-induced apoptosis in HeLa cells (2011), Cell. Physiol. Biochem., 27, 539-546.
[Guicciardi 2011] Guicciardi, M.E.; Mott, J.L.; Bronk, S.F.; Kurita, S.; Fingas, C.D.; Gores, G.J. Cellular inhibitor of apoptosis 1 (cIAP-1) degradation by caspase 8 during TNF-related apoptosis-inducing ligand (TRAIL)-induced apoptosis (2011), Exp. Cell Res., 317, 107-116.
[Akagi 2011] Akagi, T.; Shimizu, K.; Takahama, S.; Iwasaki, T.; Sakamaki, K.; Endo, Y.; Sawasaki, T. Caspase-8 cleavage of the interleukin-21 (IL-21) receptor is a negative feedback regulator of IL-21 signaling (2011), FEBS Lett., 585, 1835-1840.
[O'Donnell 2011] O'Donnell, M.A.; Perez-Jimenez, E.; Oberst, A.; Ng, A.; Massoumi, R.; Xavier, R.; Green, D.R.; Ting, A.T. Caspase 8 inhibits programmed necrosis by processing CYLD (2011), Nat. Cell Biol., 13, 1437-1442.
[Oberst 2011] Oberst, A.; Green, D.R. It cuts both ways: reconciling the dual roles of caspase 8 in cell death and survival (2011), Nat. Rev. Mol. Cell Biol., 12, 757-763.
[Beaudouin 2013] Beaudouin, J.; Liesche, C.; Aschenbrenner, S.; Hoerner, M.; Eils, R. Caspase-8 cleaves its substrates from the plasma membrane upon CD95-induced apoptosis (2013), Cell Death Differ., 20, 599-610.
[Zhang 2014] Zhang, D.; Wang, H.W.; Yao, C.L. Molecular and acute temperature stress response characterizations of caspase-8 gene in two mussels, Mytilus coruscus and Mytilus galloprovincialis (2014), Comp. Biochem. Physiol. B, 177-178, 10-20.
[Cuda 2014] Cuda, C.M.; Misharin, A.V.; Gierut, A.K.; Saber, R.; Haines, G.K.; Hutcheson, J.; Hedrick, S.M.; Mohan, C.; Budinger, G.S.; Stehlik, C.; Perlman, H. Caspase-8 acts as a molecular rheostat to limit RIPK1- and MyD88-mediated dendritic cell activation (2014), J. Immunol., 192, 5548-5560.
[Shen 2015] Shen, C.; Yue, H.; Pei, J.; Guo, X.; Wang, T.; Quan, J.M. Crystal structure of the death effector domains of caspase-8 (2015), Biochem. Biophys. Res. Commun., 463, 297-302 .
[Park 2019] Park, H.H. Molecular basis of dimerization of initiator caspase was revealed by crystal structure of caspase-8 pro-domain (2019), Cell Death Differ., 26, 1213-1220 .
[Saavedra 2019] Saavedra, E.; Del Rosario, H.; Brouard, I.; Quintana, J.; Estevez, F. 6-Benzyloxy-4-bromo-2-hydroxychalcone is cytotoxic against human leukaemia cells and induces caspase-8- and reactive oxygen species-dependent apoptosis (2019), Chem. Biol. Interact., 298, 137-145 .
[Carrillo 2016] Carrillo, I.; Droguett, D.; Castillo, C.; Liempi, A.; Munoz, L.; Maya, J.D.; Galanti, N.; Kemmerling, U. Caspase-8 activity is part of the BeWo trophoblast cell defense mechanisms against Trypanosoma cruzi infection (2016), Exp. Parasitol., 168, 9-15 .
[Sun 2015] Sun, S.; Ge, X.; Zhu, J.; Zhang, W.; Zhang, Q. Molecular cloning, immunohistochemical localization, characterization and expression analysis of caspase-8 from the blunt snout bream (Megalobrama amblycephala) exposed to ammonia (2015), Fish Shellfish Immunol., 47, 645-654 .
[Wei 2015] Wei, X.; Li, Q.; Han, Z.; Lin, D.; Yu, P. Differences in caspase-8 and -9 activity and sperm motility in infertile males of Li nationality in China (2015), Int. J. Clin. Exp. Med., 8, 4721-4726 .